# GABAB1
Class: G protein-coupled receptor
Family: GABAB receptors
Genes: human GABBR1; mouse Gabbr1; rat Gabbr1

Ligands:
- Endogenous: GABA (agonist, full agonist; pIC50 4.5-4.6; rat; PMID 9069281)
- (-)-baclofen (agonist, full agonist; pIC50 4.4-4.6; rat; PMID 9069281)
- 3-APPA (agonist; pIC50 5.6; rat; PMID 9069281)
- CGP 47656 (agonist, full agonist; pIC50 4.8-5.0; human; PMID 9069281)
- lesogaberan (agonist; pEC50 8.1; human)
- 2-hydroxy-saclofen (antagonist; pIC50 4.1; rat; PMID 9069281)
- CGP 54626A (antagonist; pIC50 8.7-8.8; rat; PMID 9069281)
- CGP 56999A (antagonist; pIC50 9.1-9.2; rat; PMID 9069281)
- CGP 64213 (antagonist; pIC50 8.5-8.6; rat; PMID 9069281)
- CGP 71872 (antagonist; pIC50 8.3-8.4; rat; PMID 9069281)
- CGP35348 (antagonist; pIC50 4.6-4.8; rat; PMID 9069281, 7650685)
- CGP62349 (antagonist; pIC50 8.8-9.0; rat; PMID 9069281)
- SCH50911 (antagonist; pIC50 6.4; rat; PMID 7562513)
- [125I]CGP64213 (antagonist; pKd 8.9; rat; PMID 9069281)
- [125I]CGP71872 (antagonist; pKd 9.0; rat; PMID 9069281)
- saclofen (antagonist; pIC50 3.4-3.5; rat; PMID 9069281)